Reaction: 2 oxidized [2Fe-2S]-[ferredoxin] (MNXM1089881) + indole-3-pyruvate (MNXM315) + CoA (MNXM727276) = 2 reduced [2Fe-2S]-[ferredoxin] (MNXM1089882) + CO2 (MNXM13) + (indol-3-yl)acetyl-CoA (MNXM735462)
Not balanced or not checked.
Compounds:
- oxidized [2Fe-2S]-[ferredoxin] (MNXM1089881; rheaG:10000)
- indole-3-pyruvate (MNXM315; chebi:17640), C11H8NO3, charge -1, SMILES O=C([O-])C(=O)CC1=CNC2=C1C=CC=C2
- CoA (MNXM727276; chebi:57287), C21H32N7O16P3S, charge -4, SMILES CC(C)(COP(=O)([O-])OP(=O)([O-])OC[C@H]1O[C@@H](N2C=NC3=C2N=CN=C3N)[C@H](O)[C@@H]1OP(=O)([O-])[O-])[C@@H](O)C(=O)NCCC(=O)NCCS
- reduced [2Fe-2S]-[ferredoxin] (MNXM1089882; rheaG:10001)
- CO2 (MNXM13; chebi:16526), CO2, charge 0, SMILES O=C=O
- (indol-3-yl)acetyl-CoA (MNXM735462; chebi:57271), C31H39N8O17P3S, charge -4, SMILES CC(C)(COP(=O)([O-])OP(=O)([O-])OC[C@H]1O[C@@H](N2C=NC3=C2N=CN=C3N)[C@H](O)[C@@H]1OP(=O)([O-])[O-])[C@@H](O)C(=O)NCCC(=O)NCCSC(=O)CC1=CNC2=C1C=CC=C2

The same reaction in each source database:
- Rhea: indole-3-pyruvate + 2 oxidized [2Fe-2S]-[ferredoxin] + CoA = (indol-3-yl)acetyl-CoA + 2 reduced [2Fe-2S]-[ferredoxin] + CO2 + H(+)

Names: indolepyruvate ferredoxin oxidoreductase
EC numbers: 1.2.7.8 (indolepyruvate ferredoxin oxidoreductase)
Source identifiers: Rhea 12645
MetaNetX MNXR165543
